Organism: Schizosaccharomyces pombe
Source: iPTMnet
Note: the organism is that of the substrates

Substrates (phosphorylation sites) (1):
- crb2 (DNA repair protein): S80 (UniProt); T73 (UniProt); PMID 22792081

Enzyme: ATM
